Canonical activation of NFKB signaling pathway via IKKB
Clinical Significance of IKBKB Mutations: A Focus on IKBKB-Related Immunodeficiency. Alhomidi Almotiri, et al. Saudi Med J. 2026 Mar 10;47(3). PMC13227448, F2

Canonical activation of NF-κB signaling pathway via IKKβ. IKKβ-mediated signaling through TAK1 protein can be activated by different exogenous ligands, such as IL1. TAK1 triggers the activation of IKKβ through its phosphorylation at two residues (Ser177 and Ser181), and subsequent phosphorylation of IkB at Ser32 and Ser36 by activated IKK complex results in the expression of inflammatory genes

Possible Homo sapiens genes, matched automatically to the figure's text: IL1B, IRF6, TNF, MAP3K7, NR2C2, IKBKG, IKBKB, RELA, SYT1, GORASP1, WNK1, CD40, ARHGEF7, ASCC1, H3P40
